# Stimulator of interferon genes protein (gene STING1, UniProt Q3TBT3, HMDBP12692); also called mSTING, Endoplasmic reticulum interferon stimulator, Mediator of IRF3 activation, Transmembrane protein 173, ERIS, MMITA

Organism: Mus musculus
Specific function: Facilitator of innate immune signaling that acts as a sensor of cytosolic DNA from bacteria and viruses and promotes the production of type I interferon (IFN-alpha and IFN-beta) (PubMed:18818105, PubMed:19433799, PubMed:19776740, PubMed:26229117, PubMed:26669264). Innate immune response is triggered in response to non-CpG double-stranded DNA from viruses and bacteria delivered to the cytoplasm (PubMed:18818105, PubMed:19433799, PubMed:19776740, PubMed:26229117, PubMed:26669264). Acts by binding cyclic dinucleotides: recognizes and binds cyclic di-GMP (c-di-GMP), a second messenger produced by bacteria, and cyclic GMP-AMP (cGAMP), a messenger produced by CGAS in response to DNA virus in the cytosol (PubMed:21947006, PubMed:23722158, PubMed:23258412, PubMed:23519410, PubMed:23910378). Upon binding of c-di-GMP or cGAMP, STING1 oligomerizes, translocates from the endoplasmic reticulum and is phosphorylated by TBK1 on the pLxIS motif, leading to recruitment and subsequent activation of the transcription factor IRF3 to induce expression of type I interferon and exert a potent anti-viral state (PubMed:25636800). In addition to promote the production of type I interferons, plays a direct role in autophagy (PubMed:30568238). Following cGAMP-binding, STING1 buds from the endoplasmic reticulum into COPII vesicles, which then form the endoplasmic reticulum-Golgi intermediate compartment (ERGIC) (By similarity). The ERGIC serves as the membrane source for WIPI2 recruitment and LC3 lipidation, leading to formation of autophagosomes that target cytosolic DNA or DNA viruses for degradation by the lysosome (By similarity). The autophagy- and interferon-inducing activities can be uncoupled and autophagy induction is independent of TBK1 phosphorylation (By similarity). Autophagy is also triggered upon infection by bacteria: following c-di-GMP-binding, which is produced by live Gram-positive bacteria, promotes reticulophagy (PubMed:29056340). Exhibits 2',3' phosphodiester linkage-specific ligand recognition: can bind both 2'-3' linked cGAMP (2'-3'-cGAMP) and 3'-3' linked cGAMP but is preferentially activated by 2'-3' linked cGAMP (PubMed:26300263). The preference for 2'-3'-cGAMP, compared to other linkage isomers is probably due to the ligand itself, whichs adopts an organized free-ligand conformation that resembles the STING1-bound conformation and pays low energy costs in changing into the active conformation (By similarity). May be involved in translocon function, the translocon possibly being able to influence the induction of type I interferons (By similarity). May be involved in transduction of apoptotic signals via its association with the major histocompatibility complex class II (MHC-II) (PubMed:18559423).
Domains: TMEM173 (PF15009)

## Pathways
Coronavirus disease - COVID-19 (map05171); Cytosolic DNA-sensing pathway (map04623); Herpes simplex virus 1 infection (map05168); Human cytomegalovirus infection (map05163); Human immunodeficiency virus 1 infection (map05170); NOD-like receptor signaling pathway (map04621); RIG-I-like receptor signaling pathway (map04622)

## Gene Ontology
Biological process: cellular response to organic cyclic compound; regulation of gene expression; protein oligomerization; positive regulation of transcription from RNA polymerase II promoter; positive regulation of interferon-beta production; cellular response to interferon-beta; positive regulation of sequence-specific DNA binding transcription factor activity; positive regulation of type I interferon production; positive regulation of protein binding; positive regulation of macroautophagy; activation of innate immune response; autophagosome assembly; cellular response to exogenous dsRNA; regulation of cellular metabolic process; reticulophagy; defense response to virus; innate immune response; positive regulation of defense response to virus by host; regulation of inflammatory response
Cellular component: endoplasmic reticulum membrane; nucleoplasm; cytosol; cytoplasm; endoplasmic reticulum; plasma membrane; integral component of endoplasmic reticulum-Golgi intermediate compartment (ERGIC) membrane; autophagosome; peroxisome; autophagic vacuole membrane; integral to endoplasmic reticulum membrane; endosome; Golgi apparatus; perinuclear region of cytoplasm; mitochondrial outer membrane
Molecular function: protein kinase binding; identical protein binding; transcription factor binding; cyclic-GMP-AMP binding; cyclic-di-GMP binding; ubiquitin protein ligase binding; protein homodimerization activity

## References
PMID 15489334, PMID 16141072, PMID 18724357, PMID 21183079, PMID 18818105, PMID 18559423, PMID 19776740, PMID 19433799, PMID 21947006, PMID 23722158, PMID 26300263, PMID 26669264, PMID 25636800, PMID 26229117, PMID 29056340, PMID 30568238, PMID 31320558, PMID 23519410, PMID 23910378